Organism: Homo sapiens
Source: HGNC, mainclass

Members (6):
ACAD9, COA1, ECSIT, NDUFAF1, TMEM126B, TMEM186

Category: Mitochondrial complex I assembly complex